Causal activity model. Organism: Danio rerio.

1. activity of rnf2 [mutant phenotype: PMID 36117635]
   is causally upstream of or within enteric nervous system development [mutant phenotype: PMID 36117635]
2. activity of rnf2 [mutant phenotype: PMID 36117635]
   is causally upstream of or within regulation of neural crest cell differentiation [mutant phenotype: PMID 36117635]
3. activity of rnf2 [mutant phenotype: PMID 36117635]
   is causally upstream of or within regulation of neural crest cell fate specification [mutant phenotype: PMID 36117635]
4. activity of rnf2 [mutant phenotype: PMID 36117635]
   is causally upstream of or within central nervous system development [mutant phenotype: PMID 36117635]
Other statements:
- enteric nervous system development
- molecular_function
- rnf2

Gene products: rnf2

Model: Enteric nervous system development enabled by rnf2 Drer